Organism: Homo sapiens

Regulation collected from pathway and interaction resources:
AR (Androgen receptor) regulates transcription of [this gene product] [HTRIdb; PMID 20610535]
Binding partners, no direction known: APP [HINT, InnateDB; PMID 21244100, 21832049]

Intercellular roles and location: intracellular

Target: C1orf87
Identifier: Q8N0U7
Protein name: Uncharacterized protein C1orf87